AMP biosynthesis via de novo pathway in Acidovorax ebreus (strain TPSY) (Diaphorobacter sp. (strain TPSY))

Class: Purine metabolism

Sub-pathway: AMP from IMP
Step 1 of 2: Adenylosuccinate synthetase, gene purA (Dtpsy_1101), UniProt B9MFY7, EC 6.3.4.4
  IMP + L-aspartate + GTP = N(6)-(1,2-dicarboxyethyl)-AMP + GDP + phosphate + 2 H(+) [RHEA:15753]
  Cofactors: Mg(2+)
  Location: Cytoplasm
  Evidence for the pathway: by sequence model
